Emerging actions of the nuclear receptor LRH-1 in the gut
Emerging actions of the nuclear receptor LRH-1 in the gut. Pablo J. Fernandez-Marcos, et al. Biochim Biophys Acta. ;1812(8):947-955. PMC3617401, F2

LRH-1 binds and activates the promoter of cyclin E1. β-catenin acts as a cofactor via interaction with LRH-1 to enhance LRH-1-driven transcription of cyclin E1. In a similar fashion, but without direct binding to DNA, LRH-1 enhances β-catenin/Tcf4-driven transcription of another cell cycle promoter gene, cyclin D1. Through these two mechanisms, LRH-1 pushes the cell cycle and favors tumor formation in different colorectal cancer models: the APCMin/+ (as depicted); and a chemically induced model (AOM/DSS).

Candidate Homo sapiens genes, from OCR of the figure and alias matching: CTNNB1, CCNE1, TCF4, CCND1
